SLC2A10
Organism: Homo sapiens
Protein name: Solute carrier family 2, facilitated glucose transporter member 10

Ligands in cell-cell communication lists:
D-Galactose: listed by MEBOCOST; metabolite transporter
D-Glucose: listed by MEBOCOST; metabolite transporter